L-methionine biosynthesis via de novo pathway in Acidiphilium cryptum (strain JF-5)

Class: Amino-acid biosynthesis

Sub-pathway: L-methionine from L-homocysteine (MetE route)
Step 1 of 1: 5-methyltetrahydropteroyltriglutamate--homocysteine methyltransferase, gene metE (Acry_2208), UniProt A5G0M4, EC 2.1.1.14
  5-methyltetrahydropteroyltri-L-glutamate + L-homocysteine = tetrahydropteroyltri-L-glutamate + L-methionine [RHEA:21196]
  Cofactors: Zn(2+)
  Evidence for the pathway: by sequence model

Sub-pathway: O-acetyl-L-homoserine from L-homoserine
Step 1 of 1: Homoserine O-acetyltransferase, gene metXA (Acry_0437), UniProt A5FVN0, EC 2.3.1.31
  L-homoserine + acetyl-CoA = O-acetyl-L-homoserine + CoA [RHEA:13701]
  Location: Cytoplasm
  Evidence for the pathway: by sequence model
